# Glycine regulon

Organism: Mycobacterium flavescens PYR-GCK
Source: RegPrecise 3
Regulator type: RNA regulatory element
Size: 1 genes in 1 operons
Method: comparative genomics reconstruction; positions are relative to the first gene's start codon

Regulated operons:
- gcvB. Element: TCGCCCTTGCGCGGG... at -257 (score 43.3); CCCCGATGCCTCTGG... at -160 (score 22.4). Genes: gcvB (Mflv_3398): Glycine dehydrogenase [decarboxylating] (glycine cleavage system P protein) (EC 1.4.4.2).

Biological process: Glycine metabolism
Effector: Glycine
Regulator family: RF00504
Regulog: Glycine - Mycobacteriaceae
